Reaction: 3-methyl-4-nitrocatechol + O2 = 2-hydroxy-5-nitro-6-oxohepta-2,4-dienoate + H(+)
Mass and charge balanced.
Compounds:
- 3-methyl-4-nitrocatechol (MNXM10061; chebi:142280), C7H7NO4, charge 0, SMILES CC1=C(O)C(O)=CC=C1[N+](=O)[O-]
- O2 (MNXM735438; chebi:15379), O2, charge 0, SMILES O=O
- 2-hydroxy-5-nitro-6-oxohepta-2,4-dienoate (MNXM1372618; seedM:cpd25577), C7H6NO6, charge -1, SMILES CC(=O)C(=CCC(=O)C(=O)[O-])[N+](=O)[O-]
- H(+) (MNXM1; mnx:PROTON), H, charge 1, SMILES [H+]

The same reaction in each source database:
- ModelSEED: O2 + 3-methyl-4-nitrocatechol = H+ + 2-hydroxy-5-nitro-6-oxohepta-2,4-dienoate

Names: RXN-8826.c

Source identifiers: ModelSEED rxn25173
MetaNetX MNXR197145
